Caption: Components and selected antagonists of the Hh cell-cell signaling pathway. Hh precursor cholesterolysis occurs in the endoplasmic reticulum of the Hh expressing cell (top).
Paper: Hedgehog Cholesterolysis: Specialized Gatekeeper to Oncogenic Signaling. Brian P. Callahan, et al. Cancers (Basel). 2015 Dec;7(4):2037-2053. PMC4695875, F1
Pathway figure: Components and selected antagonists of the Hh cell-cell signaling pathway
